Candidate Homo sapiens genes, from OCR of the figure and alias matching: AIM2, CASP1, AN

Caption: A visual diagram of the AIM2 DNA sensing pathways in HSV-1 infection. AIM2 binds to ASC, which binds to proCasp-1, facilitating the activation of Casp-1 and completing the activation of the inflammasome. Casp-1 then cleaves proIL-1β so that it can become mature IL-1β, which is a highly inflammatory cell signaling molecule that leads to pyroptotic cell death. This pathway can be inhibited by HSV-1 encoded protein VP22, which suppresses the AIM2 inflammasome activation
Paper: Tug of war: innate immunity and herpes simplex keratitis. Preston Nguyen, et al. Front Immunol. 2025;16(NA). PMC12426267, F5
Pathway figure: Visual diagram of the AIM2 DNA sensing pathways in HSV-1 infection
